Regulon: UgtR regulon
Organism: Thermotogales bacterium TBF 19.5.1
Source: RegPrecise 3
Regulator type: Transcription factor
Regulation mode: repressor
Size: 5 genes in 1 operons
Method: comparative genomics reconstruction; positions are relative to the first gene's start codon
Biological process: Sugar utilization
Regulator family: RpiR
Regulator locus tag: Kole_0815
Regulog: UgtR - Thermotogales

Regulated operons:
Operon ugtE-ugtF-ugtG-TM1229-ugtR
  Site: GatGAAAATaTTCTtC at -73 (score 5.2)
  ugtE (Kole_0811): hypothetical sugar ABC transporter, solute-binding protein UgtE
  ugtF (Kole_0812): hypothetical sugar ABC transporter, membrane protein UgtF
  ugtG (Kole_0813): hypothetical sugar ABC transporter, membrane protein UgtG
  TM1229 (Kole_0814): glycosyl transferase family 2
  ugtR (Kole_0815): predicted sugar catabolic transcriptional regulator UgtR, RpiR family
